From macroautophagy to mitophagy: Unveiling the hidden role of mitophagy in gastrointestinal disorders
From macroautophagy to mitophagy: Unveiling the hidden role of mitophagy in gastrointestinal disorders. Duo-Lun Gao, et al. World J Gastroenterol. 2024 Jun 21;30(23):2934-2946. PMC11212700, F1

Major Signaling pathways of mitophagy. Parkin-dependent Ubiquitinated Mitophagy Pathway: Following the depolarization of the mitochondrial membrane, PINK1 recruits and activates the E3 ubiquitin ligase activity of Parkin, leading to the formation of ubiquitin chains. These chains then attract a series of autophagy receptors including P62, NDP52, and OPTN. Subsequently, these receptors bind to light chain 3 (LC3), facilitating the connection of the polyubiquitinated mitochondrial outer membrane to the autophagosome membrane, thereby mediating mitophagy. In this process, TANK-binding kinase 1 kinase enhances the affinity of the autophagy receptor for the Ub chain by phosphorylating the receptor. PTEN-L can reduce Parkin phosphorylation and inhibit its E3 ligase activity, thereby inhibiting mitophagy. Parkin-Independent Ubiquitinated Mitophagy Pathway: E3 ubiquitin ligases such as ARIH1, MUL1, and Gp78 may serve as compensatory pathways for Parkin-mediated mitophagy, although the precise mechanisms are yet to be elucidated. Furthermore, PINK1 has the ability to recruit NDP52 and OPTN to mitochondria, thereby directly initiating mitophagy in a Parkin-independent manner. Receptor-Mediated Ubiquitination-Independent Mitophagy Pathway: Proteins including FK506 binding protein 8, BCL2-interacting protein 3 like/NIP3-like protein X (BNIP3L/NIX), BNIP3, FUN14 domain containing 1 (FUNDC1), and Bcl2-L-13 directly bind to LC3, enabling the mitochondrial membrane to connect to the autophagosome membrane and mediate mitophagy. SCF-FBXL4 mediates the ubiquitination and degradation of BNIP3L/NIX and BNIP3, thereby inhibiting mitophagy. Under hypoxia conditions, phosphoglycerate mutase 5 (PGAM5) promotes the dephosphorylation of FUNDC1, enhancing FUNDC1-mediated mitophagy. Conversely, Src kinase and Casein kinase 2 phosphorylate FUNDC1, inhibiting its mitophagy-promoting activity. Although Bcl-xL positively regulates the binding of BNIP3 to LC3, it inhibits FUNDC1-mediated mitophagy by suppressing PGAM5. LC3: Light chain 3; BNIP3L/NIX: BCL2-interacting protein 3 like/NIP3-like protein X; FUNDC1: FUN14 domain containing 1; TBK1: TANK-binding kinase 1.

Possible Homo sapiens genes, matched automatically to the figure's text: MUL1, ARIH1, TBK1, PINK1, OPTN, PHB2, BNIP3L, BNIP3, PGAM5, FUNDC1, SRC
